MNXR158923: reaction in the MetaNetX namespace

Reaction: 4-methylphenol + CO2 = 4-hydroxyphenylacetate
Not balanced or not checked.

The same reaction in each source database:
- BiGG HPH4CL: CO2 CO2 + 4-methylphenol = H+ + 4-Hydroxyphenylacetate
